A compound

Properties:
- Formula: C16H22BrN3O7S
- Exact mass: 479.0362
- Mol weight: 480.33

Reactions:
- Bromobenzene-2,3-oxide + Glutathione <=> this compound (R07070, EC 2.5.1.18)

Pathways:
- Metabolism of xenobiotics by cytochrome P450 (map00980)

This compound is 2,3-Dihydro-2-S-glutathionyl-3-hydroxy bromobenzene.
KEGG compound C14848

Cross-references:
- PubChem: 17395846
- ChEBI: 34228
- NIKKAJI: J2.789.571I
